MNXR161346: Phospholipid: diacylglycerol acyltransferase (16:1(9Z)/20:5(5Z,8Z,11Z,14Z,17Z)/16:0)

Reaction: 1,2-Diacyl-sn-glycerol(16:1(9Z)/20:5(5Z,8Z,11Z,14Z,17Z)) (MNXM1091529) + Phosphatidylcholine(22:6(4Z,7Z,10Z,13Z,16Z,19Z)/16:0) (MNXM1093810) = 1-22:6(4Z,7Z,10Z,13Z,16Z,19Z)-2-lysophosphatidylcholine (MNXM1091655) + Triacylglycerol (16:1(9Z)/20:5(5Z,8Z,11Z,14Z,17Z)/16:0) (MNXM1094202)
Not balanced or not checked.
Compounds:
- 1,2-Diacyl-sn-glycerol(16:1(9Z)/20:5(5Z,8Z,11Z,14Z,17Z)) (MNXM1091529; biggM:12dgr1619Z205n3)
- Phosphatidylcholine(22:6(4Z,7Z,10Z,13Z,16Z,19Z)/16:0) (MNXM1093810; biggM:pc226n3160)
- 1-22:6(4Z,7Z,10Z,13Z,16Z,19Z)-2-lysophosphatidylcholine (MNXM1091655; biggM:1agpc226)
- Triacylglycerol (16:1(9Z)/20:5(5Z,8Z,11Z,14Z,17Z)/16:0) (MNXM1094202; biggM:tag1619Z205n3160)

The same reaction in each source database:
- BiGG PLDAGAT_HDE_EPA_PALM_PC_7_c (Phospholipid: diacylglycerol acyltransferase (16:1(9Z)/20:5(5Z,8Z,11Z,14Z,17Z)/16:0)): 1-22:6(4Z,7Z,10Z,13Z,16Z,19Z)-2-lysophosphatidylcholine + Triacylglycerol (16:1(9Z)/20:5(5Z,8Z,11Z,14Z,17Z)/16:0) = 1,2-Diacyl-sn-glycerol(16:1(9Z)/20:5(5Z,8Z,11Z,14Z,17Z)) + Phosphatidylcholine(22:6(4Z,7Z,10Z,13Z,16Z,19Z)/16:0)
